Alzheimer’s disease and insulin resistance: translating basic science into clinical applications
Alzheimer’s disease and insulin resistance: translating basic science into clinical applications. Fernanda G. De Felice. J Clin Invest. 2013 Feb 1;123(2):531-539. PMC3561831, Figure 3

(A) In healthy aging, IRs are present at synapses, and proper insulin signaling favors synapse function and leads to memory formation. (B) In early AD, accumulation of AβOs stimulates TNF-α signaling, which activates the JNK pathway (, ) and, possibly, PKR and IKK pathways. Activation of these stress-sensitive kinases, which can also be triggered by ER stress in peripheral tissues (), results in IRS-1pSer, decreasing downstream insulin signaling (, , ). This contributes to initial cognitive impairment in early AD. (C) At later AD stages, increased accumulation of AβOs and their binding to synapses lead to removal of IRs from the neuronal plasma membrane (, , ). Additionally, TNF-α/JNK activation ultimately blocks insulin actions (), contributing to severe impairment in cognition and memory. (D) Stimulation of insulin and GLP-1Rs blocks early AβO-induced defects in insulin signaling. Insulin protects neurons by preventing AβO binding to neurons (). In addition, activation of GLP-1Rs by exendin-4 or liraglutide and of IRs by insulin prevents JNK activation, allowing physiological tyrosine phosphorylation of IRS-1 and stimulating downstream insulin signaling. (E) At later AD stages, activation of GLP-1Rs prevents inhibitory IRS-1pSer, stimulating insulin-related downstream signaling pathways and ameliorating cognitive and memory impairment. Red arrows indicate inhibitory pathways and green arrows indicate stimulatory pathways of insulin signaling.
